Organism: Homo sapiens
Source: Matrisome, subsubclass

Members (12):
1. B4E1S6, E5RHU3, E5RJB8, E7ESK6, E9PBI9, E9PHH3, F8WCX9, H7C1K4, SDC1, SDC2, SDC3, SDC4

Category: Syndecan